# hisC to aroE operon

Organism: Bacillus subtilis 168
Source: SubtiWiki

Genes in order:
1. hisC (BSU_22620): histidinol-phosphate aminotransferase / tyrosine and phenylalanine aminotransferase
2. tyrA (BSU_22610): prephenate dehydrogenase
3. aroE (BSU_22600): 5-enolpyruvyl-shikimate-3-phosphate (EPSP) synthase

Transcription termination: mtrB
